Curated chemical-gene interactions, Comparative Toxicogenomics Database
Organism: Rattus norvegicus

The compound results in increased expression of protein:
- Dbh, Th (PMID 14550852)
- Prl (PMID 11071396)

The compound affects the activity of protein:
- Adra2a, Drd2 (PMID 11071396)

The compound binds to protein:
- Adra2a (PMID 11071396)

The compound metabolite results in increased expression of protein:
- Prl (PMID 11071396)

Compound: cyanazine (MeSH C007168)
